MIR3150BHG (Homo sapiens): relations recorded in Comparative Toxicogenomics Database

MIR3150BHG is affected by Aflatoxin B2 alpha [PMID 30157460]; S-(1,2-dichlorovinyl)-L-cysteine [PMID 35811015]; benzo[a]pyrene [PMID 30157460]; lipopolysaccharide [PMID 35811015]; sodium arsenite [PMID 29301061].